Type: synthetic organic

Targets:
CCK1 receptor [CCKAR] (antagonist; pIC50 8.3; human; PMID 10988332)
CCK1 receptor [Cckar] (antagonist; pIC50 9.7; rat; PMID 7681406)

Ligand: lintitript